octylmethoxycinnamate (part 2 of 2)
Rattus norvegicus, Comparative Toxicogenomics Database, MeSH C118580

- [bisphenol A co-treated with enzacamene co-treated with octylmethoxycinnamate co-treated with butylparaben] results in decreased expression of NF1 mRNA (PMID 25607892)
- [bisphenol A co-treated with enzacamene co-treated with octylmethoxycinnamate co-treated with butylparaben co-treated with Androgen Antagonists co-treated with Acetaminophen] results in increased expression of NLGN1 mRNA (PMID 25607892)
- [bisphenol A co-treated with enzacamene co-treated with octylmethoxycinnamate co-treated with butylparaben] results in decreased expression of NLGN1 mRNA (PMID 25607892)
- [bisphenol A co-treated with enzacamene co-treated with octylmethoxycinnamate co-treated with butylparaben] results in increased expression of NLGN1 mRNA (PMID 25607892)
- [bisphenol A co-treated with enzacamene co-treated with octylmethoxycinnamate co-treated with butylparaben co-treated with Androgen Antagonists co-treated with Acetaminophen] results in increased expression of NOTCH2 mRNA (PMID 25607892)
- [bisphenol A co-treated with enzacamene co-treated with octylmethoxycinnamate co-treated with butylparaben] results in decreased expression of NOTCH2 mRNA (PMID 25607892)
- [bisphenol A co-treated with enzacamene co-treated with octylmethoxycinnamate co-treated with butylparaben co-treated with Androgen Antagonists co-treated with Acetaminophen] results in increased expression of NOTCH4 mRNA (PMID 25607892)
- [bisphenol A co-treated with enzacamene co-treated with octylmethoxycinnamate co-treated with butylparaben] results in decreased expression of NOTCH4 mRNA (PMID 25607892)
- [Plasticizers co-treated with Fungicides, Industrial co-treated with Linuron co-treated with enzacamene co-treated with octylmethoxycinnamate co-treated with Dichlorodiphenyl Dichloroethylene co-treated with butylparaben co-treated with Acetaminophen] results in decreased expression of NR3C1 mRNA (PMID 34383603)
- [bisphenol A co-treated with enzacamene co-treated with octylmethoxycinnamate co-treated with butylparaben co-treated with Androgen Antagonists co-treated with Acetaminophen] results in increased expression of NR3C2 mRNA (PMID 25607892)
- [bisphenol A co-treated with enzacamene co-treated with octylmethoxycinnamate co-treated with butylparaben co-treated with Androgen Antagonists co-treated with Acetaminophen] results in increased expression of NRCAM mRNA (PMID 25607892)
- [bisphenol A co-treated with enzacamene co-treated with octylmethoxycinnamate co-treated with butylparaben co-treated with Androgen Antagonists co-treated with Acetaminophen] results in decreased expression of NRG1 mRNA (PMID 25607892)
- [bisphenol A co-treated with enzacamene co-treated with octylmethoxycinnamate co-treated with butylparaben] results in decreased expression of NRG1 mRNA (PMID 25607892)
- [bisphenol A co-treated with enzacamene co-treated with octylmethoxycinnamate co-treated with butylparaben co-treated with Androgen Antagonists co-treated with Acetaminophen] results in increased expression of NRXN1 mRNA (PMID 25607892)
- [bisphenol A co-treated with enzacamene co-treated with octylmethoxycinnamate co-treated with butylparaben co-treated with Androgen Antagonists co-treated with Acetaminophen] results in increased expression of NRXN2 mRNA (PMID 25607892)
- [bisphenol A co-treated with enzacamene co-treated with octylmethoxycinnamate co-treated with butylparaben] results in decreased expression of NRXN2 mRNA (PMID 25607892)
- [bisphenol A co-treated with enzacamene co-treated with octylmethoxycinnamate co-treated with butylparaben co-treated with Androgen Antagonists co-treated with Acetaminophen] results in increased expression of NTRK1 mRNA (PMID 25607892)
- [bisphenol A co-treated with enzacamene co-treated with octylmethoxycinnamate co-treated with butylparaben co-treated with Androgen Antagonists co-treated with Acetaminophen] results in decreased expression of NTRK2 mRNA (PMID 25607892)
- [bisphenol A co-treated with enzacamene co-treated with octylmethoxycinnamate co-treated with butylparaben] results in increased expression of NTRK2 mRNA (PMID 25607892)
- [bisphenol A co-treated with enzacamene co-treated with octylmethoxycinnamate co-treated with butylparaben co-treated with Androgen Antagonists co-treated with Acetaminophen] results in increased expression of NTRK3 mRNA (PMID 25607892)
- [bisphenol A co-treated with enzacamene co-treated with octylmethoxycinnamate co-treated with butylparaben] results in increased expression of NTRK3 mRNA (PMID 25607892)
- [bisphenol A co-treated with enzacamene co-treated with octylmethoxycinnamate co-treated with butylparaben] results in decreased expression of NXPH3 mRNA (PMID 25607892)
- [Plasticizers co-treated with Fungicides, Industrial co-treated with Linuron co-treated with enzacamene co-treated with octylmethoxycinnamate co-treated with Dichlorodiphenyl Dichloroethylene co-treated with butylparaben co-treated with Acetaminophen] results in decreased expression of OXT mRNA (PMID 34383603)
- [bisphenol A co-treated with enzacamene co-treated with octylmethoxycinnamate co-treated with butylparaben co-treated with Androgen Antagonists co-treated with Acetaminophen] results in decreased expression of PGR mRNA (PMID 25607892)
- [Plasticizers co-treated with Fungicides, Industrial co-treated with Linuron co-treated with enzacamene co-treated with octylmethoxycinnamate co-treated with Dichlorodiphenyl Dichloroethylene co-treated with butylparaben co-treated with Acetaminophen] affects the expression of POMC mRNA (PMID 34383603)
- [Plasticizers co-treated with Fungicides, Industrial co-treated with Linuron co-treated with enzacamene co-treated with octylmethoxycinnamate co-treated with Dichlorodiphenyl Dichloroethylene co-treated with butylparaben co-treated with Acetaminophen] results in decreased expression of PPP1R1B mRNA (PMID 34383603)
- [bisphenol A co-treated with enzacamene co-treated with octylmethoxycinnamate co-treated with butylparaben co-treated with Androgen Antagonists co-treated with Acetaminophen] results in decreased expression of PRKN mRNA (PMID 25607892)
- [bisphenol A co-treated with enzacamene co-treated with octylmethoxycinnamate co-treated with butylparaben] results in decreased expression of PRKN mRNA (PMID 25607892)
- [bisphenol A co-treated with enzacamene co-treated with octylmethoxycinnamate co-treated with butylparaben co-treated with Androgen Antagonists co-treated with Acetaminophen] results in decreased expression of RELN mRNA (PMID 25607892)
- [bisphenol A co-treated with enzacamene co-treated with octylmethoxycinnamate co-treated with butylparaben co-treated with Androgen Antagonists co-treated with Acetaminophen] results in decreased expression of ROBO1 mRNA (PMID 25607892)
- [bisphenol A co-treated with enzacamene co-treated with octylmethoxycinnamate co-treated with butylparaben co-treated with Androgen Antagonists co-treated with Acetaminophen] results in increased expression of SHANK1 mRNA (PMID 25607892)
- [bisphenol A co-treated with enzacamene co-treated with octylmethoxycinnamate co-treated with butylparaben] results in increased expression of SHANK1 mRNA (PMID 25607892)
- [bisphenol A co-treated with enzacamene co-treated with octylmethoxycinnamate co-treated with butylparaben co-treated with Androgen Antagonists co-treated with Acetaminophen] results in decreased expression of SHANK2 mRNA (PMID 25607892)
- [bisphenol A co-treated with enzacamene co-treated with octylmethoxycinnamate co-treated with butylparaben] results in decreased expression of SHANK2 mRNA (PMID 25607892)
- [bisphenol A co-treated with enzacamene co-treated with octylmethoxycinnamate co-treated with butylparaben] results in increased expression of SHANK3 mRNA (PMID 25607892)
- [bisphenol A co-treated with enzacamene co-treated with octylmethoxycinnamate co-treated with butylparaben co-treated with Androgen Antagonists co-treated with Acetaminophen] results in increased expression of SLC17A7 mRNA (PMID 25607892)
- [bisphenol A co-treated with enzacamene co-treated with octylmethoxycinnamate co-treated with butylparaben co-treated with Androgen Antagonists co-treated with Acetaminophen] results in increased expression of SLC1A1 mRNA (PMID 25607892)
- [bisphenol A co-treated with enzacamene co-treated with octylmethoxycinnamate co-treated with butylparaben] results in increased expression of SLC1A2 mRNA (PMID 25607892)
- [bisphenol A co-treated with enzacamene co-treated with octylmethoxycinnamate co-treated with butylparaben co-treated with Androgen Antagonists co-treated with Acetaminophen] results in increased expression of SLC1A3 mRNA (PMID 25607892)
- [bisphenol A co-treated with enzacamene co-treated with octylmethoxycinnamate co-treated with butylparaben] results in increased expression of SLC1A3 mRNA (PMID 25607892)
- [bisphenol A co-treated with enzacamene co-treated with octylmethoxycinnamate co-treated with butylparaben co-treated with Androgen Antagonists co-treated with Acetaminophen] results in increased expression of SLC1A6 mRNA (PMID 25607892)
- [bisphenol A co-treated with enzacamene co-treated with octylmethoxycinnamate co-treated with butylparaben] results in decreased expression of SLIT1 mRNA (PMID 25607892)
- [bisphenol A co-treated with enzacamene co-treated with octylmethoxycinnamate co-treated with butylparaben] results in increased expression of SLIT1 mRNA (PMID 25607892)
- [bisphenol A co-treated with enzacamene co-treated with octylmethoxycinnamate co-treated with butylparaben] results in decreased expression of SPTBN2 mRNA (PMID 25607892)
- [bisphenol A co-treated with enzacamene co-treated with octylmethoxycinnamate co-treated with butylparaben] results in increased expression of STMN2 mRNA (PMID 25607892)
- [bisphenol A co-treated with enzacamene co-treated with octylmethoxycinnamate co-treated with butylparaben co-treated with Androgen Antagonists co-treated with Acetaminophen] results in decreased expression of STS mRNA (PMID 25607892)
- [bisphenol A co-treated with enzacamene co-treated with octylmethoxycinnamate co-treated with butylparaben] results in decreased expression of STS mRNA (PMID 25607892)
- [bisphenol A co-treated with enzacamene co-treated with octylmethoxycinnamate co-treated with butylparaben] results in increased expression of STX1B mRNA (PMID 25607892)
- [bisphenol A co-treated with enzacamene co-treated with octylmethoxycinnamate co-treated with butylparaben co-treated with Androgen Antagonists co-treated with Acetaminophen] results in increased expression of STXBP1 mRNA (PMID 25607892)
- [bisphenol A co-treated with enzacamene co-treated with octylmethoxycinnamate co-treated with butylparaben] results in increased expression of STXBP1 mRNA (PMID 25607892)
- [bisphenol A co-treated with enzacamene co-treated with octylmethoxycinnamate co-treated with butylparaben] results in decreased expression of SYNGAP1 mRNA (PMID 25607892)
- [bisphenol A co-treated with enzacamene co-treated with octylmethoxycinnamate co-treated with butylparaben] results in increased expression of SYP mRNA (PMID 25607892)
- [bisphenol A co-treated with enzacamene co-treated with octylmethoxycinnamate co-treated with butylparaben co-treated with Androgen Antagonists co-treated with Acetaminophen] results in decreased expression of SYT6 mRNA (PMID 25607892)
- [bisphenol A co-treated with enzacamene co-treated with octylmethoxycinnamate co-treated with butylparaben co-treated with Androgen Antagonists co-treated with Acetaminophen] results in decreased expression of TGFB1 mRNA (PMID 25607892)
- [Plasticizers co-treated with Fungicides, Industrial co-treated with Linuron co-treated with enzacamene co-treated with octylmethoxycinnamate co-treated with Dichlorodiphenyl Dichloroethylene co-treated with butylparaben co-treated with Acetaminophen] results in decreased expression of TH mRNA (PMID 34383603)
- [bisphenol A co-treated with enzacamene co-treated with octylmethoxycinnamate co-treated with butylparaben co-treated with Androgen Antagonists co-treated with Acetaminophen] results in increased expression of TSC2 mRNA (PMID 25607892)
- [bisphenol A co-treated with enzacamene co-treated with octylmethoxycinnamate co-treated with butylparaben] results in increased expression of TSC2 mRNA (PMID 25607892)
- [bisphenol A co-treated with enzacamene co-treated with octylmethoxycinnamate co-treated with butylparaben co-treated with Androgen Antagonists co-treated with Acetaminophen] results in decreased expression of TSNAX mRNA (PMID 25607892)
- [bisphenol A co-treated with enzacamene co-treated with octylmethoxycinnamate co-treated with butylparaben] results in decreased expression of UNC5A mRNA (PMID 25607892)
- [bisphenol A co-treated with enzacamene co-treated with octylmethoxycinnamate co-treated with butylparaben] results in decreased expression of UNC5B mRNA (PMID 25607892)
- [bisphenol A co-treated with enzacamene co-treated with octylmethoxycinnamate co-treated with butylparaben co-treated with Androgen Antagonists co-treated with Acetaminophen] results in increased expression of UNC5C mRNA (PMID 25607892)
- [bisphenol A co-treated with enzacamene co-treated with octylmethoxycinnamate co-treated with butylparaben] results in increased expression of UNC5C mRNA (PMID 25607892)
- [bisphenol A co-treated with enzacamene co-treated with octylmethoxycinnamate co-treated with butylparaben co-treated with Androgen Antagonists co-treated with Acetaminophen] results in increased expression of VEGFA mRNA (PMID 25607892)
- [bisphenol A co-treated with enzacamene co-treated with octylmethoxycinnamate co-treated with butylparaben co-treated with Androgen Antagonists co-treated with Acetaminophen] results in decreased expression of VLDLR mRNA (PMID 25607892)

Effects on cell and tissue processes:
- [[Plasticizers co-treated with Fungicides, Industrial co-treated with Linuron co-treated with enzacamene co-treated with octylmethoxycinnamate co-treated with Dichlorodiphenyl Dichloroethylene co-treated with butylparaben co-treated with Acetaminophen] affects ovarian follicle development] which results in decreased antral ovarian follicle growth, in Ovarian Follicle (PMID 34383603)
- [[Plasticizers co-treated with Fungicides, Industrial co-treated with Linuron co-treated with enzacamene co-treated with octylmethoxycinnamate co-treated with Dichlorodiphenyl Dichloroethylene co-treated with butylparaben co-treated with Acetaminophen] affects estrous cycle] which results in decreased diestrus, in Ovary (PMID 34383603)
- [Plasticizers co-treated with Fungicides, Industrial co-treated with Linuron co-treated with enzacamene co-treated with octylmethoxycinnamate co-treated with Dichlorodiphenyl Dichloroethylene co-treated with butylparaben co-treated with Acetaminophen] affects estrous cycle, in Ovary (PMID 34383603)
- [[Plasticizers co-treated with Fungicides, Industrial co-treated with Linuron co-treated with enzacamene co-treated with octylmethoxycinnamate co-treated with Dichlorodiphenyl Dichloroethylene co-treated with butylparaben co-treated with Acetaminophen] affects estrous cycle] which results in decreased proestrus, in Ovary (PMID 34383603)
- [[Plasticizers co-treated with Fungicides, Industrial co-treated with Linuron co-treated with enzacamene co-treated with octylmethoxycinnamate co-treated with Dichlorodiphenyl Dichloroethylene co-treated with butylparaben co-treated with Acetaminophen] affects estrous cycle] which results in increased estrus, in Ovary (PMID 34383603)
- [[Plasticizers co-treated with Fungicides, Industrial co-treated with Linuron co-treated with enzacamene co-treated with octylmethoxycinnamate co-treated with Dichlorodiphenyl Dichloroethylene co-treated with butylparaben co-treated with Acetaminophen] affects ovarian follicle development] which results in increased female germ-line cyst formation, in Ovarian Follicle (PMID 34383603)
- [[Plasticizers co-treated with Fungicides, Industrial co-treated with Linuron co-treated with enzacamene co-treated with octylmethoxycinnamate co-treated with Dichlorodiphenyl Dichloroethylene co-treated with butylparaben co-treated with Acetaminophen] affects ovarian follicle development] which results in increased germ cell development, in Ovarian Follicle (PMID 34383603)
- [Plasticizers co-treated with Fungicides, Industrial co-treated with Linuron co-treated with enzacamene co-treated with octylmethoxycinnamate co-treated with Dichlorodiphenyl Dichloroethylene co-treated with butylparaben co-treated with Acetaminophen] affects H3K27me3 modified histone binding, in Chromatin (PMID 34383603)
- [[Plasticizers co-treated with Fungicides, Industrial co-treated with Linuron co-treated with enzacamene co-treated with octylmethoxycinnamate co-treated with Dichlorodiphenyl Dichloroethylene co-treated with butylparaben co-treated with Acetaminophen] affects H3K27me3 modified histone binding] which affects the expression of CRH mRNA, in Chromatin (PMID 34383603)
- [[Plasticizers co-treated with Fungicides, Industrial co-treated with Linuron co-treated with enzacamene co-treated with octylmethoxycinnamate co-treated with Dichlorodiphenyl Dichloroethylene co-treated with butylparaben co-treated with Acetaminophen] affects H3K27me3 modified histone binding] which results in decreased expression of KISS1 mRNA, in Chromatin (PMID 34383603)
- [[Plasticizers co-treated with Fungicides, Industrial co-treated with Linuron co-treated with enzacamene co-treated with octylmethoxycinnamate co-treated with Dichlorodiphenyl Dichloroethylene co-treated with butylparaben co-treated with Acetaminophen] affects H3K27me3 modified histone binding] which results in decreased expression of NR3C1 mRNA, in Chromatin (PMID 34383603)
- [[Plasticizers co-treated with Fungicides, Industrial co-treated with Linuron co-treated with enzacamene co-treated with octylmethoxycinnamate co-treated with Dichlorodiphenyl Dichloroethylene co-treated with butylparaben co-treated with Acetaminophen] affects H3K27me3 modified histone binding] which results in decreased expression of TH mRNA, in Chromatin (PMID 34383603)
- [Plasticizers co-treated with Fungicides, Industrial co-treated with Linuron co-treated with enzacamene co-treated with octylmethoxycinnamate co-treated with Dichlorodiphenyl Dichloroethylene co-treated with butylparaben co-treated with Acetaminophen] affects histone H3-K27 trimethylation, in Chromatin (PMID 34383603)
- [Plasticizers co-treated with Fungicides, Industrial co-treated with Linuron co-treated with enzacamene co-treated with octylmethoxycinnamate co-treated with Dichlorodiphenyl Dichloroethylene co-treated with butylparaben co-treated with Acetaminophen] affects histone H3-K4 trimethylation, in Chromatin (PMID 34383603)
- [Plasticizers co-treated with Fungicides, Industrial co-treated with Linuron co-treated with enzacamene co-treated with octylmethoxycinnamate co-treated with Dichlorodiphenyl Dichloroethylene co-treated with butylparaben co-treated with Acetaminophen] affects histone H3-K9 acetylation, in Chromatin (PMID 34383603)
- [Plasticizers co-treated with Fungicides, Industrial co-treated with Linuron co-treated with enzacamene co-treated with octylmethoxycinnamate co-treated with Dichlorodiphenyl Dichloroethylene co-treated with butylparaben co-treated with Acetaminophen] affects lysine-acetylated histone binding, in Chromatin (PMID 34383603)
- [[Plasticizers co-treated with Fungicides, Industrial co-treated with Linuron co-treated with enzacamene co-treated with octylmethoxycinnamate co-treated with Dichlorodiphenyl Dichloroethylene co-treated with butylparaben co-treated with Acetaminophen] affects lysine-acetylated histone binding] which results in decreased expression of ESR1 mRNA, in Chromatin (PMID 34383603)
- [[Plasticizers co-treated with Fungicides, Industrial co-treated with Linuron co-treated with enzacamene co-treated with octylmethoxycinnamate co-treated with Dichlorodiphenyl Dichloroethylene co-treated with butylparaben co-treated with Acetaminophen] affects lysine-acetylated histone binding] which results in decreased expression of NR3C1 mRNA, in Chromatin (PMID 34383603)
- [Plasticizers co-treated with Fungicides, Industrial co-treated with Linuron co-treated with enzacamene co-treated with octylmethoxycinnamate co-treated with Dichlorodiphenyl Dichloroethylene co-treated with butylparaben co-treated with Acetaminophen] affects maternal behavior (PMID 34383603)
- [Plasticizers co-treated with Fungicides, Industrial co-treated with Linuron co-treated with enzacamene co-treated with octylmethoxycinnamate co-treated with Dichlorodiphenyl Dichloroethylene co-treated with butylparaben co-treated with Acetaminophen] affects methylated histone binding, in Chromatin (PMID 34383603)
- [[Plasticizers co-treated with Fungicides, Industrial co-treated with Linuron co-treated with enzacamene co-treated with octylmethoxycinnamate co-treated with Dichlorodiphenyl Dichloroethylene co-treated with butylparaben co-treated with Acetaminophen] affects methylated histone binding] which affects the expression of POMC mRNA, in Chromatin (PMID 34383603)
- [[Plasticizers co-treated with Fungicides, Industrial co-treated with Linuron co-treated with enzacamene co-treated with octylmethoxycinnamate co-treated with Dichlorodiphenyl Dichloroethylene co-treated with butylparaben co-treated with Acetaminophen] affects methylated histone binding] which results in decreased expression of NR3C1 mRNA, in Chromatin (PMID 34383603)
- [[Plasticizers co-treated with Fungicides, Industrial co-treated with Linuron co-treated with enzacamene co-treated with octylmethoxycinnamate co-treated with Dichlorodiphenyl Dichloroethylene co-treated with butylparaben co-treated with Acetaminophen] affects methylated histone binding] which results in decreased expression of OXT mRNA, in Chromatin (PMID 34383603)
- [[Plasticizers co-treated with Fungicides, Industrial co-treated with Linuron co-treated with enzacamene co-treated with octylmethoxycinnamate co-treated with Dichlorodiphenyl Dichloroethylene co-treated with butylparaben co-treated with Acetaminophen] affects methylated histone binding] which results in decreased expression of TH mRNA, in Chromatin (PMID 34383603)
- [[Plasticizers co-treated with Fungicides, Industrial co-treated with Linuron co-treated with enzacamene co-treated with octylmethoxycinnamate co-treated with Dichlorodiphenyl Dichloroethylene co-treated with butylparaben co-treated with Acetaminophen] affects ovarian follicle development] which results in increased ovarian follicle atresia, in Ovarian Follicle (PMID 34383603)
- [Plasticizers co-treated with Fungicides, Industrial co-treated with Linuron co-treated with enzacamene co-treated with octylmethoxycinnamate co-treated with Dichlorodiphenyl Dichloroethylene co-treated with butylparaben co-treated with Acetaminophen] affects ovarian follicle development, in Ovarian Follicle (PMID 34383603)
